SEED subsystem: Purine Utilization

Xanthine dehydrogenase (and xanthine oxidase) plays the main role in utilization of purines as a sourse of carbon and energy. It is represented by different variants of multi-subunit complexes in different bacteria.Iron sulfur protein of Xanthine dehydrogenase can also performe oxidase activity in a group of organims, having only dehydrogenase one in an other. You can see the first variant by one protein ID being repeated in XDA and XDO columns of the spreadsheet. Several purine-like-compound-related transporters were included in this SS. Because of the high homology between the latter we decided to keep track of all of them independent on annotation relavance to this particular SSs.
Several functions (associated_functions_subset) were included in this subsystem because of gene clustering. Those functions represent mainly a downstream pathway and are also included in separated subsystems, such as Urea degradation, for instance.